Expression of some genes related to the cell cycle and apoptosis were significantly changed after LM23 knockdown, as shown by microarray analysis
LM23 is a novel member of the Speedy/Ringo family at the crossroads of life and death of spermatogenic cell. Yi-Ming Cheng, et al. Asian J Androl. 2011 May;13(3):446-452. PMC3739348, Figure 6

The expression of some genes related to the cell cycle and apoptosis were significantly changed after LM23 knockdown, as shown by microarray analysis. The downregulation of LM23 may block the G1/S and G2/M phase transitions of the spermatogenic cell. Both the Fas–FasL pathway and the mitochondrial pathway may be activated upon the downregulation of LM23 during spermatogenesis.

Possible Homo sapiens genes, matched automatically to the figure's text: CDK4, MDM2, CDK6, CDK2, FAS, CASP6, CDK1, APC
